N-(4-methoxyphenyl)retinamide
Mus musculus, Comparative Toxicogenomics Database, MeSH C058346

N-(4-methoxyphenyl)retinamide results in decreased expression of mRNA:
- Actn3, Atf6b, Calm4, Cebpa, Ctbp2, Dedd, Eef1a2, Fzd1, Gstm5, Gstt1, Hras, Il1a, Krt16, Krt17, Krt6b, Mgst3, Nbl1, Nfatc1, Notch3, Prm1, Pygm, Rras, Septin5, Sox18, Tnfsf8, Vav2 (PMID 16467112)

N-(4-methoxyphenyl)retinamide results in increased expression of mRNA:
- Ahrr, Cxcl2, Cxcl5, Ifi204, Iigp1, Il6, Plagl1, Rad9a (PMID 16467112)
